Working model
RNA N6-methyladenosine demethylase FTO promotes breast tumor progression through inhibiting BNIP3. Yi Niu, et al. Mol Cancer. 2019;18:46. PMC6437932, F8

Working model. The oncogenic role of FTO as an m6A demethylase in breast cancer. In FTO low expressed cells, BNIP3 mRNA is m6A methylated at the 3’UTR and up-regulation of BNIP3 induces apoptosis. While in FTO high expression cells, FTO mediates m6A demethylation of BNIP3 to cause its down-regulation, thus promoting cell proliferation. FTO-m6A-BNIP3 signal pathway is considered as a potential therapeutic target for breast cancer therapy

Text mining of the figure suggests these Homo sapiens genes: FTO, WTAP, BNIP3
